SBML model, repository biomodels-net/path2models: Dorso-ventral axis formation

Organism: Homo sapiens
Annotated as: KEGG hsa04320

Model of “Dorso-ventral axis formation” in “Homo sapiens (human)”
Original Entry
KGML comment: “Creation date: Mar 31, 2009 11:05:44 +0900 (JST)”
KGML version was: 0.71

Compartments: Dorso-ventral axis formation (size 1)

Species
- SPIRE: symbol qual_SPIRE; KEGG hsa:56907; KEGG hsa:84501; GeneID 56907; GeneID 84501; OMIM:609216; OMIM:609217; Ensembl ENSG00000134278; Ensembl ENSG00000204991. Original Kegg Entry Description for “SPIRE1, MGC150621, MGC150622, Spir-1”: spire homolog 1 (Drosophila) Description for “SPIRE2, MGC117166, Spir-2”: spire homolog 2 (Drosophila)
- FMN2: symbol qual_FMN2; KEGG hsa:56776; GeneID 56776; OMIM:606373; Ensembl ENSG00000155816; UniProt Q9NZ56 FMN2; UniProt Q9HBL1; hgnc HGNC:14074. Original Kegg Entry Description for “FMN2”: formin 2
- PIWIL: symbol qual_PIWIL; KEGG hsa:143689; KEGG hsa:440822; KEGG hsa:55124; KEGG hsa:652554; KEGG hsa:9271; GeneID 143689; GeneID 440822; GeneID 55124. Original Kegg Entry Description for “PIWIL4, DKFZp686P01248, FLJ36156, HIWI2, MIWI2”: piwi-like 4 (Drosophila) Description for “PIWIL3, HIWI3”: piwi-like 3 (Drosophila) Description for “PIWIL2, CT80, FLJ10351, HILI, MGC133049, PIWIL1L, mili”: piwi-like 2 (Drosophila) Description for “PIWIL1, HIWI, MIWI, PIWI”: piwi-like 1 (Drosophila)
- CPEB1: symbol qual_CPEB1; KEGG hsa:64506; GeneID 64506; OMIM:607342; Ensembl ENSG00000214575; UniProt Q9BZB8 CPEB1; hgnc HGNC:21744. Original Kegg Entry Description for “CPEB1, CEBP, CPE-BP1, CPEB, FLJ13203, MGC34136, MGC60106”: cytoplasmic polyadenylation element binding protein 1
- NOTCH: symbol qual_NOTCH; KEGG hsa:4851; KEGG hsa:4853; KEGG hsa:4854; KEGG hsa:4855; GeneID 4851; GeneID 4853; GeneID 4854; GeneID 4855. Original Kegg Entry Description for “NOTCH1, TAN1, hN1”: notch 1 Description for “NOTCH2, AGS2, HJCYS, hN2”: notch 2 Description for “NOTCH3, CADASIL, CASIL”: notch 3 Description for “NOTCH4, FLJ16302, INT3, MGC74442, NOTCH3”: notch 4
- ETV: symbol qual_ETV; KEGG hsa:2120; KEGG hsa:51513; GeneID 2120; GeneID 51513; OMIM:600618; OMIM:605255; Ensembl ENSG00000139083; Ensembl ENSG00000010030. Original Kegg Entry Description for “ETV6, TEL, TEL/ABL”: ets variant 6 Description for “ETV7, TEL-2, TEL2, TELB”: ets variant 7
- ETS: symbol qual_ETS; KEGG hsa:2113; KEGG hsa:2114; GeneID 2113; GeneID 2114; OMIM:164720; OMIM:164740; Ensembl ENSG00000134954; Ensembl ENSG00000157557. Original Kegg Entry Description for “ETS1, ETS-1, EWSR2, FLJ10768”: v-ets erythroblastosis virus E26 oncogene homolog 1 (avian) Description for “ETS2, ETS2IT1”: v-ets erythroblastosis virus E26 oncogene homolog 2 (avian)
- MAPK: symbol qual_MAPK; KEGG hsa:5594; KEGG hsa:5595; GeneID 5594; GeneID 5595; OMIM:176948; OMIM:601795; Ensembl ENSG00000100030; Ensembl ENSG00000102882. Original Kegg Entry Description for “MAPK1, ERK, ERK2, ERT1, MAPK2, P42MAPK, PRKM1, PRKM2, p38, p40, p41, p41mapk”: mitogen-activated protein kinase 1 Description for “MAPK3, ERK-1, ERK1, ERT2, HS44KDAP, HUMKER1A, MGC20180, P44ERK1, P44MAPK, PRKM3, p44-ERK1, p44-MAPK”: mitogen-activated protein kinase 3
- MAP2K1: symbol qual_MAP2K1; KEGG hsa:5604; GeneID 5604; OMIM:176872; Ensembl ENSG00000169032; UniProt Q02750 MAP2K1; UniProt A4QPA9; hgnc HGNC:6840; EC 2.7.12.2. Original Kegg Entry Description for “MAP2K1, MAPKK1, MEK1, MKK1, PRKMK1”: mitogen-activated protein kinase kinase 1 (EC:2.7.12.2)
- KRAS: symbol qual_KRAS; KEGG hsa:3845; GeneID 3845; OMIM:190070; Ensembl ENSG00000133703; UniProt P01116 KRAS; hgnc HGNC:6407. Original Kegg Entry Description for “KRAS, C-K-RAS, K-RAS2A, K-RAS2B, K-RAS4A, K-RAS4B, KI-RAS, KRAS1, KRAS2, NS, NS3, RASK2”: v-Ki-ras2 Kirsten rat sarcoma viral oncogene homolog
- SOS: symbol qual_SOS; KEGG hsa:6654; KEGG hsa:6655; GeneID 6654; GeneID 6655; OMIM:182530; OMIM:601247; Ensembl ENSG00000115904; Ensembl ENSG00000100485. Original Kegg Entry Description for “SOS1, GF1, GGF1, GINGF, HGF, NS4”: son of sevenless homolog 1 (Drosophila) Description for “SOS2, FLJ25596”: son of sevenless homolog 2 (Drosophila)
- GRB2: symbol qual_GRB2; KEGG hsa:2885; GeneID 2885; OMIM:108355; Ensembl ENSG00000177885; UniProt P62993 GRB2; UniProt B0LPF3; hgnc HGNC:4566. Original Kegg Entry Description for “GRB2, ASH, EGFRBP-GRB2, Grb3-3, MST084, MSTP084, NCKAP2”: growth factor receptor-bound protein 2
- EGFR: symbol qual_EGFR; KEGG hsa:1956; GeneID 1956; OMIM:131550; Ensembl ENSG00000146648; UniProt P00533 EGFR; hgnc HGNC:3236; EC 2.7.10.1. Original Kegg Entry Description for “EGFR, ERBB, ERBB1, HER1, PIG61, mENA”: epidermal growth factor receptor

Logical rules
- GRB2: 
   inputs: EGFR (activates)
- GRB2: 
   inputs: SOS (regulates)
- GRB2: 
   inputs: KRAS (regulates)
- MAPK: 
   inputs: MAP2K1 (regulates)
- ETS: 
   inputs: MAPK (regulates)
- ETV: 
   inputs: MAPK (inhibits)